SRB2 (SGD:S000001083)
GO-CAM causal activity model. Organism: Saccharomyces cerevisiae S288C.

Annotated activities:
- SRB2 has TFIID-class transcription factor complex binding [direct assay: PMID 1591782]
- SRB2 acts in negative regulation of ribosomal protein gene transcription by RNA polymerase II (part of cellular response to nutrient levels) [mutant phenotype: PMID 18604275]
- SRB2 acts in RNA polymerase II preinitiation complex assembly [direct assay: PMID 1591782]
- SRB2 acts in negative regulation of ribosomal protein gene transcription by RNA polymerase II (part of cellular response to chemical stimulus) [mutant phenotype: PMID 18604275]
- SRB2 acts in positive regulation of transcription by RNA polymerase II [direct assay: PMID 8187178]
- SRB2 has protein domain specific binding [genetic interaction: PMID 2693207]
- SRB2 has transcription coactivator activity [direct assay: PMID 1591782]
Other statements:
- SRB2 (part of core mediator complex) [direct assay: PMID 9891034]